Pathway figure: Different pathways regulation of hippo pathway
Paper: Analysis of the role of the Hippo pathway in cancer. Yanyan Han. J Transl Med. 2019;17:116. PMC6454697, F3
Automatic matches of the figure's words to Homo sapiens gene names (unchecked): PRKAG3, PRKAA1, PRKAB1, PRKAB2, PRKAA2, MAPK12, MAPK14, MAPK1, MAPK3, PRKAG2, WNT3A, MAPK10, MAPK13, WNT6, TGFB1, TGFB2, TGFB3, WNT2B, WNT16, PRKAG1, WNT5B, MAPK9, WNT2, WNT3, WNT5A, WNT7A, WNT7B, WNT8A, WNT8B, WNT10B, WNT11, WNT9A, WNT9B, WNT10A, MAPK11, WNT1, MAPK8, WNT4

Caption: Different pathways regulation of hippo pathway. Wnt pathway and AMPK pathway inhibit YAP protein. TAZ protein promotes TGF-β pathway. KRAS and MAPK/ERK promotes YAP protein
